Renal tubule morphogenesis enabled by gla Drer
GO-CAM causal activity model. Organism: Danio rerio.
Gene products: gla

Activities:
1. activity of gla [mutant phenotype: PMID 37670295]
   is causally upstream of or within renal tubule morphogenesis [mutant phenotype: PMID 37670295]